(Nphe(1),Arg(14),Lys(15))N-OFQ NH(2)
Homo sapiens, Comparative Toxicogenomics Database, MeSH C479838

Effects on cell and tissue processes:
- (Nphe(1),Arg(14),Lys(15))N-OFQ NH(2) inhibits the reaction [nociceptin-amide, Nphe(1)-(pF)Phe(4)-Aib(7)-Arg(14)-Lys(15)- promotes the reaction [Oxidopamine results in decreased cell growth]], in Neurons, Cell Line, Tumor (PMID 26687234)
